# yxiM-deaD

Organism: Bacillus subtilis 168
Source: DBTBS 4.1

Genes
Genes Synonyms Direction Genome position Function COG ID
yxiM
- 4017508..4018656 COG3401R
deaD yxiN - 4015987..4017426 COG0513LKJ

Operon evidence: Northern blotting (2.7 kb transcript); downstream genes are on the opposite strand
Reference: Yoshida K, et al. (2000)
Comments: Internal promoter in front of deaD, leading to a 1.6 kb transcript. A short (500 bp) transcript was found at the beginning of yxiM.

Promoters

No Data

Terminator

Terminator sequence Absolute position Position from stop codon Free energy [kcal/mol] Downstream of
ATGAATGACCTGCTCCCAGTTAAAGGGGCAGGTCATTTTGCTGCTGGCTG
     >>>>>>>>>>>        <<<<<<<<<<<
4015953..4015982
5..34
-22.1
deaD
